Organism: Azoarcus olearius

Sub-pathway: 1-deoxy-D-xylulose 5-phosphate from D-glyceraldehyde 3-phosphate and pyruvate
Step 1 of 1: 1-deoxy-D-xylulose-5-phosphate synthase, gene dxs (azo1198), UniProt A1K4R0, EC 2.2.1.7
  D-glyceraldehyde 3-phosphate + pyruvate + H(+) = 1-deoxy-D-xylulose 5-phosphate + CO2 [RHEA:12605]
  Cofactors: Mg(2+), thiamine diphosphate
  Evidence for the pathway: by sequence model

Pathway: 1-deoxy-D-xylulose 5-phosphate biosynthesis (metabolic intermediate biosynthesis) in Azoarcus olearius.
